Ortholog: cyclitol oxidoreductase
KEGG ortholog K20425
Symbol: acbN

Reactions catalysed
5-epi-Valiolol 7-phosphate <=> 1-epi-Valienol 7-phosphate (R11244)

Pathways
Acarbose and validamycin biosynthesis (map00525)
Metabolic pathways (map01100)
Biosynthesis of secondary metabolites (map01110)

Modules
Acarbose biosynthesis, sedoheptulopyranose-7P => acarbose (M00814)

Cross-references
COG: COG1028
